MNXR129879: glucuronosyltransferase

Reaction: UDP + Chrysin beta-D-glucuronide = UDP-alpha-D-glucuronate + chrysin
Not balanced or not checked.
Compounds:
- UDP (MNXM1102128; chebi:58223), C9H11N2O12P2, charge -3, SMILES O=C1C=CN([C@@H]2O[C@H](COP(=O)([O-])OP(=O)([O-])[O-])[C@@H](O)[C@H]2O)C(=O)N1
- Chrysin beta-D-glucuronide (MNXM167430; sabiorkM:25737)
- UDP-alpha-D-glucuronate (MNXM1104890; chebi:58052), C15H19N2O18P2, charge -3, SMILES O=C1C=CN([C@@H]2O[C@H](COP(=O)([O-])OP(=O)([O-])O[C@H]3O[C@H](C(=O)[O-])[C@@H](O)[C@H](O)[C@H]3O)[C@@H](O)[C@H]2O)C(=O)N1
- chrysin (MNXM8420; chebi:75095), C15H10O4, charge 0, SMILES O=C1C=C(C2=CC=CC=C2)OC2=C1C(O)=CC(O)=C2
EC numbers: 2.4.1.17 (glucuronosyltransferase)

The same reaction in each source database:
- SABIO-RK 10613: UDPglucuronate + Chrysin = UDP + Chrysin beta-D-glucuronide
